deubiquitinase
KEGG ortholog K18015
Symbol: elaD, sseL
EC: 3.4.22.-

## Pathways
* Salmonella infection (map05132)

## Networks
* TNF signaling (viruses and bacteria) (nt06123)
* Salmonella SseL to TNF-NFKB signaling pathway (N01115)
* Salmonella SseL to TNF-NFKB signaling pathway (N01116)

## Functional classification
* KEGG Orthology (KO) > Brite Hierarchies > Protein families: metabolism > Peptidases and inhibitors
* Enzymes > 3. Hydrolases > 3.4  Acting on peptide bonds (peptidases) > 3.4.22  Cysteine endopeptidases > 3.4.22.-
* Peptidases and inhibitors > Cysteine peptidases > Family C79

## Genes in model organisms
* Escherichia coli K-12 MG1655: elaD

## References
* Catic A et al. ElaD, a Deubiquitinating protease expressed by E. coli. PLoS One 2:e381 (2007) doi:10.1371/journal.pone.0000381
